Regulatory interactions between auxin and cytokinin pathways controlling LR development
Interplay of Auxin and Cytokinin in Lateral Root Development. Hongwei Jing, et al. Int J Mol Sci. 2019 Feb;20(3):486. PMC6387363, F2

Regulatory interactions between auxin and cytokinin pathways controlling LR development. Auxin acts as a key hormone for LR formation. Components of auxin biosynthesis, transport and signaling including auxin/indole-3-acetic acids (Aux/IAAs) and auxin response factors (ARFs), play important roles in LR initiation and LR primordium development. Cytokinin generally plays an antagonistic role to auxin pathway in LR formation. Cytokinin biosynthesis enzyme IPT, degrading enzyme CKX, and signaling components AHK, ARR, and AHP6, involved in LRs initiation and growth. Arrows and inhibition lines represent positive and negative interactions, respectively. ABA, abscisic acid; AHK, Arabidopsis histidine kinase; AHP, Arabidopsis histidine phosphotransferase; ARR, arabidopsis response regulator; AUX, auxin resistant; Aux/IAA, Auxin/indole-3-acetic acid; ARF, auxin response factor; BR, brassinosteroid; CKX, cytokinin oxidase; CRE1, cytokinin response 1; IPT, isopentenyl transferase; PIN, PIN-formed; TIR1, transport inhibitor response 1.
